Pthlh (MGI:MGI:97800)
Organism: Mus musculus
Type: Gene Ontology causal activity model

Annotated activities:
- Pthlh has hormone activity [PMID 11606467]
- Pthlh acts causally upstream of or within adenylate cyclase-activating G protein-coupled receptor signaling pathway [GO_REF:0000008]
- Pthlh acts causally upstream of or within nipple sheath formation (results in formation of anatomical entity mammary gland) [PMID 9477327]
- Pthlh acts causally upstream of or within protein processing [PMID 17328886]
- Pthlh acts causally upstream of or within surfactant homeostasis [PMID 15162506]
- Pthlh acts causally upstream of or within endoderm development [PMID 9921650]
- Pthlh acts causally upstream of or within mammary gland bud elongation (occurs in mammary gland) [PMID 9477327]
- Pthlh acts causally upstream of or within lung alveolus development (results in development of lung) [PMID 15162506]
- Pthlh acts causally upstream of or within negative regulation of DNA-templated transcription [PMID 17328886]
- Pthlh acts causally upstream of or within skeletal system development [PMID 9008714]
- Pthlh acts causally upstream of or within positive regulation of cell population proliferation [PMID 17328886]
- Pthlh acts causally upstream of or within negative regulation of chondrocyte differentiation [PMID 17328886, PMID 8895385]
- Pthlh acts causally upstream of or within regulation of gene expression [PMID 9008714]
- Pthlh acts causally upstream of or within osteoblast development (occurs in tibia; results in development of osteoblast) [PMID 9832460]
- Pthlh acts causally upstream of or within epithelial cell differentiation (occurs in lung; results in acquisition of features of epithelial cell of lung) [PMID 15162506]
- Pthlh acts causally upstream of or within not bone mineralization [PMID 11606467]
- Pthlh acts causally upstream of or within negative regulation of chondrocyte development [PMID 9008714]
- Pthlh acts causally upstream of or within endochondral ossification [PMID 8895385]
Other statements:
- Pthlh (located in extracellular region) [PMID 11606467]
- Pthlh (located in intracellular anatomical structure (part of tibia; part of chondrocyte)) [PMID 8895385]